telocinobufagin
Homo sapiens, Comparative Toxicogenomics Database, MeSH C009391

Telocinobufagin results in decreased expression of protein:
- TYMS (PMID 39949800)

Effects on cell and tissue processes:
- telocinobufagin results in increased negative regulation of cell population proliferation, in Hep G2 Cells (PMID 39949800)
- telocinobufagin results in increased negative regulation of cell population proliferation, in Liver, Tumor Cells, Cultured (PMID 39949800)
